A logical model

- NF_kB: level 1 if active inputs are exactly {IKK, Snail}; level 1 if active inputs are exactly {IKK, PIP3}; level 1 if active inputs are exactly {IKK, PIP3, Snail}; level 1 if active inputs are exactly {IKK, NCOA3}; level 1 if active inputs are exactly {IKK, NCOA3, Snail}; level 1 if active inputs are exactly {IKK, NCOA3, PIP3}; level 1 if active inputs are exactly {IKK, NCOA3, PIP3, Snail}; level 1 if active inputs are exactly {E_cadherin, Snail}; level 1 if active inputs are exactly {E_cadherin, IKK, Snail}; level 1 if active inputs are exactly {E_cadherin, PIP3}; level 1 if active inputs are exactly {E_cadherin, PIP3, Snail}; level 1 if active inputs are exactly {E_cadherin, IKK, PIP3}; level 1 if active inputs are exactly {E_cadherin, IKK, PIP3, Snail}; level 1 if active inputs are exactly {E_cadherin, NCOA3}; level 1 if active inputs are exactly {E_cadherin, NCOA3, Snail}; level 1 if active inputs are exactly {E_cadherin, NCOA3, PIP3}; level 1 if active inputs are exactly {E_cadherin, NCOA3, PIP3, Snail}; level 1 if active inputs are exactly {E_cadherin, IKK, NCOA3}; level 1 if active inputs are exactly {E_cadherin, IKK, NCOA3, Snail}; level 1 if active inputs are exactly {E_cadherin, IKK, NCOA3, PIP3}; level 1 if active inputs are exactly {E_cadherin, IKK, NCOA3, PIP3, Snail}; level 1 if active inputs are exactly {DNA_Damage, Snail}; level 1 if active inputs are exactly {DNA_Damage, IKK, Snail}; level 1 if active inputs are exactly {DNA_Damage, E_cadherin, Snail}; level 1 if active inputs are exactly {DNA_Damage, E_cadherin, IKK, Snail}; level 1 if active inputs are exactly {DNA_Damage, PIP3}; level 1 if active inputs are exactly {DNA_Damage, PIP3, Snail}; level 1 if active inputs are exactly {DNA_Damage, IKK, PIP3}; level 1 if active inputs are exactly {DNA_Damage, IKK, PIP3, Snail}; level 1 if active inputs are exactly {DNA_Damage, E_cadherin, PIP3}; level 1 if active inputs are exactly {DNA_Damage, E_cadherin, PIP3, Snail}; level 1 if active inputs are exactly {DNA_Damage, E_cadherin, IKK, PIP3}; level 1 if active inputs are exactly {DNA_Damage, E_cadherin, IKK, PIP3, Snail}; level 1 if active inputs are exactly {DNA_Damage, NCOA3}; level 1 if active inputs are exactly {DNA_Damage, NCOA3, Snail}; level 1 if active inputs are exactly {DNA_Damage, NCOA3, PIP3}; level 1 if active inputs are exactly {DNA_Damage, NCOA3, PIP3, Snail}; level 1 if active inputs are exactly {DNA_Damage, IKK, NCOA3}; level 1 if active inputs are exactly {DNA_Damage, IKK, NCOA3, Snail}; level 1 if active inputs are exactly {DNA_Damage, IKK, NCOA3, PIP3}; level 1 if active inputs are exactly {DNA_Damage, IKK, NCOA3, PIP3, Snail}; level 1 if active inputs are exactly {DNA_Damage, E_cadherin, NCOA3}; level 1 if active inputs are exactly {DNA_Damage, E_cadherin, NCOA3, Snail}; level 1 if active inputs are exactly {DNA_Damage, E_cadherin, NCOA3, PIP3}; level 1 if active inputs are exactly {DNA_Damage, E_cadherin, NCOA3, PIP3, Snail}; level 1 if active inputs are exactly {DNA_Damage, E_cadherin, IKK, NCOA3}; level 1 if active inputs are exactly {DNA_Damage, E_cadherin, IKK, NCOA3, Snail}; level 1 if active inputs are exactly {DNA_Damage, E_cadherin, IKK, NCOA3, PIP3}; level 1 if active inputs are exactly {DNA_Damage, E_cadherin, IKK, NCOA3, PIP3, Snail}; otherwise 0
   inputs: DNA_Damage (activates), E_cadherin (activates), IKK (activates), NCOA3 (activates), PIP3 (activates), Snail (activates)
- Nutrients: level 1 if active inputs are exactly {Nutrients}; otherwise 0
   inputs: Nutrients (activates)
- p14ARF: level 1 if active inputs are exactly {E2F1, MYC_MAX, RAS}; otherwise 0
   inputs: E2F1 (activates), MYC_MAX (activates), RAS (activates)
- p15: level 1 if active inputs are exactly {ZBTB17}; otherwise 0
   inputs: ZBTB17 (activates)
- p21: level 1 if active inputs are exactly {SMAD}; level 1 if active inputs are exactly {p53}; level 1 if active inputs are exactly {p53, SMAD}; level 1 if active inputs are exactly {ZBTB17}; level 1 if active inputs are exactly {ZBTB17, SMAD}; level 1 if active inputs are exactly {ZBTB17, p53}; level 1 if active inputs are exactly {ZBTB17, p53, SMAD}; level 1 if active inputs are exactly {HIF1}; level 1 if active inputs are exactly {HIF1, SMAD}; level 1 if active inputs are exactly {HIF1, p53}; level 1 if active inputs are exactly {HIF1, p53, SMAD}; level 1 if active inputs are exactly {HIF1, ZBTB17}; level 1 if active inputs are exactly {HIF1, ZBTB17, SMAD}; level 1 if active inputs are exactly {HIF1, ZBTB17, p53}; level 1 if active inputs are exactly {HIF1, ZBTB17, p53, SMAD}; otherwise 0
   inputs: AKT (inhibits), ERK (inhibits), HIF1 (activates), MDM2 (inhibits), ZBTB17 (activates), MYC_MAX (inhibits), p53 (activates), SMAD (activates), TERT (inhibits)
- p38: level 1 if active inputs are exactly {MAP3K1_3}; otherwise 0
   inputs: ERK (inhibits), GADD45 (inhibits), MAP3K1_3 (activates)
- p53: level 1 if active inputs are exactly {p38}; level 1 if active inputs are exactly {p14ARF}; level 1 if active inputs are exactly {p14ARF, p38}; level 1 if active inputs are exactly {HIF1}; level 1 if active inputs are exactly {HIF1, p38}; level 1 if active inputs are exactly {HIF1, p14ARF}; level 1 if active inputs are exactly {HIF1, p14ARF, p38}; level 1 if active inputs are exactly {CHK1_2}; level 1 if active inputs are exactly {CHK1_2, p38}; level 1 if active inputs are exactly {CHK1_2, p14ARF}; level 1 if active inputs are exactly {CHK1_2, p14ARF, p38}; level 1 if active inputs are exactly {CHK1_2, HIF1}; level 1 if active inputs are exactly {CHK1_2, HIF1, p38}; level 1 if active inputs are exactly {CHK1_2, HIF1, p14ARF}; level 1 if active inputs are exactly {CHK1_2, HIF1, p14ARF, p38}; level 1 if active inputs are exactly {Acidosis}; level 1 if active inputs are exactly {Acidosis, p38}; level 1 if active inputs are exactly {Acidosis, p14ARF}; level 1 if active inputs are exactly {Acidosis, p14ARF, p38}; level 1 if active inputs are exactly {Acidosis, HIF1}; level 1 if active inputs are exactly {Acidosis, HIF1, p38}; level 1 if active inputs are exactly {Acidosis, HIF1, p14ARF}; level 1 if active inputs are exactly {Acidosis, HIF1, p14ARF, p38}; level 1 if active inputs are exactly {Acidosis, CHK1_2}; level 1 if active inputs are exactly {Acidosis, CHK1_2, p38}; level 1 if active inputs are exactly {Acidosis, CHK1_2, p14ARF}; level 1 if active inputs are exactly {Acidosis, CHK1_2, p14ARF, p38}; level 1 if active inputs are exactly {Acidosis, CHK1_2, HIF1}; level 1 if active inputs are exactly {Acidosis, CHK1_2, HIF1, p38}; level 1 if active inputs are exactly {Acidosis, CHK1_2, HIF1, p14ARF}; level 1 if active inputs are exactly {Acidosis, CHK1_2, HIF1, p14ARF, p38}; otherwise 0
   inputs: Acidosis (activates), BCL2 (inhibits), CHK1_2 (activates), HIF1 (activates), HSPs (inhibits), MDM2 (inhibits), p14ARF (activates), p38 (activates)
- p70S6kab: level 1 if active inputs are exactly {PDK1}; level 1 if active inputs are exactly {mTORC2}; level 1 if active inputs are exactly {mTORC2, PDK1}; otherwise 0
   inputs: mTORC2 (activates), PDK1 (activates)
- p90RSK: level 1 if active inputs are exactly {PDK1}; level 1 if active inputs are exactly {ERK}; level 1 if active inputs are exactly {ERK, PDK1}; otherwise 0
   inputs: ERK (activates), PDK1 (activates)
- PDK1: level 1 if active inputs are exactly {PIP3}; level 1 if active inputs are exactly {MYC_MAX}; level 1 if active inputs are exactly {MYC_MAX, PIP3}; level 1 if active inputs are exactly {HIF1}; level 1 if active inputs are exactly {HIF1, PIP3}; level 1 if active inputs are exactly {HIF1, MYC_MAX}; level 1 if active inputs are exactly {HIF1, MYC_MAX, PIP3}; otherwise 0
   inputs: HIF1 (activates), MYC_MAX (activates), PIP3 (activates)
- PHDs: level 1 if active inputs are exactly {ROS}; otherwise 0
   inputs: Hypoxia (inhibits), ROS (activates)
- PI3K: level 1 if active inputs are exactly {TGFBR}; level 1 if active inputs are exactly {FRS2}; level 1 if active inputs are exactly {FRS2, TGFBR}; level 1 if active inputs are exactly {EGFR}; level 1 if active inputs are exactly {EGFR, TGFBR}; level 1 if active inputs are exactly {EGFR, FRS2}; level 1 if active inputs are exactly {EGFR, FRS2, TGFBR}; otherwise 0
   inputs: EGFR (activates), FRS2 (activates), TGFBR (activates)
- PIP3: level 1 if active inputs are exactly {PI3K}; otherwise 0
   inputs: p53 (inhibits), PI3K (activates)
- PKC: level 1 if active inputs are exactly {RTK, WNT}; otherwise 0
   inputs: RTK (activates), WNT (activates)
- Proliferation: level 1 if active inputs are exactly {CyclinD}; level 1 if active inputs are exactly {CyclinB}; level 1 if active inputs are exactly {CyclinB, CyclinD}; otherwise 0
   inputs: CyclinB (activates), CyclinD (activates)
- PTCH1: level 1 if active inputs are exactly {GLI}; otherwise 0
   inputs: GLI (activates), SHH (inhibits)
- PTEN: level 1 if active inputs are exactly {p53}; otherwise 0
   inputs: NF_kB (inhibits), p53 (activates), Snail (inhibits)
- RAF: level 1 if active inputs are exactly {RAS}; level 1 if active inputs are exactly {EZH2}; level 1 if active inputs are exactly {EZH2, RAS}; otherwise 0
   inputs: EZH2 (activates), RAS (activates)
- RAGS: level 1 if active inputs are exactly {Nutrients}; otherwise 0
   inputs: Hypoxia (inhibits), Nutrients (activates)
- RAS: level 1 if active inputs are exactly {RTK}; level 1 if active inputs are exactly {FRS2}; level 1 if active inputs are exactly {FRS2, RTK}; level 1 if active inputs are exactly {EGFR}; level 1 if active inputs are exactly {EGFR, RTK}; level 1 if active inputs are exactly {EGFR, FRS2}; level 1 if active inputs are exactly {EGFR, FRS2, RTK}; otherwise 0
   inputs: EGFR (activates), FRS2 (activates), RTK (activates)
- RB1: level 1 if active inputs are exactly {CHK1_2}; otherwise 0
   inputs: AMPK (inhibits), CHK1_2 (activates), CyclinB (inhibits), CyclinD (inhibits), p53 (inhibits)
- Rheb: level 1 if active inputs are exactly {}; otherwise 0
   inputs: TSC1_2 (inhibits)
- ROS: level 1 if active inputs are exactly {Hypoxia}; level 1 if active inputs are exactly {COX4I2}; level 1 if active inputs are exactly {COX4I2, Hypoxia}; otherwise 0
   inputs: COX4I2 (activates), GSH (inhibits), Hypoxia (activates)
- RTK: level 1 if active inputs are exactly {FGFR3}; level 1 if active inputs are exactly {EGFR}; level 1 if active inputs are exactly {EGFR, FGFR3}; otherwise 0
   inputs: EGFR (activates), FGFR3 (activates)
- RUNX2: level 1 if active inputs are exactly {SMAD}; level 1 if active inputs are exactly {p38}; level 1 if active inputs are exactly {p38, SMAD}; level 1 if active inputs are exactly {ETS1}; level 1 if active inputs are exactly {ETS1, SMAD}; level 1 if active inputs are exactly {ETS1, p38}; level 1 if active inputs are exactly {ETS1, p38, SMAD}; otherwise 0
   inputs: ETS1 (activates), FOXO (inhibits), p38 (activates), SMAD (activates)
- SHH: level 1 if active inputs are exactly {}; otherwise 0
   inputs: ATR (inhibits)
- Slug: level 1 if active inputs are exactly {TCF}; level 1 if active inputs are exactly {NF_kB}; level 1 if active inputs are exactly {NF_kB, TCF}; otherwise 0
   inputs: DAXX (inhibits), MDM2 (inhibits), NF_kB (activates), p53 (inhibits), TCF (activates)
- SMAD: level 1 if active inputs are exactly {TNFalpha}; level 1 if active inputs are exactly {TGFBR}; level 1 if active inputs are exactly {TGFBR, TNFalpha}; otherwise 0
   inputs: AR (inhibits), TGFBR (activates), TNFalpha (activates)
- SMO: level 1 if active inputs are exactly {SHH}; otherwise 0
   inputs: PTCH1 (inhibits), SHH (activates)
- Snail: level 1 if active inputs are exactly {SMAD}; level 1 if active inputs are exactly {NF_kB}; level 1 if active inputs are exactly {NF_kB, SMAD}; level 1 if active inputs are exactly {GLI}; level 1 if active inputs are exactly {GLI, SMAD}; level 1 if active inputs are exactly {GLI, NF_kB}; level 1 if active inputs are exactly {GLI, NF_kB, SMAD}; otherwise 0
   inputs: beta_catenin (inhibits), GLI (activates), GSK3 (inhibits), NF_kB (activates), SMAD (activates)
- SPOP: level 1 if active inputs are exactly {SPOP}; otherwise 0
   inputs: SPOP (activates)
- TAK1: level 1 if active inputs are exactly {TNFalpha}; level 1 if active inputs are exactly {TGFBR}; level 1 if active inputs are exactly {TGFBR, TNFalpha}; otherwise 0
   inputs: TGFBR (activates), TNFalpha (activates)
- TCF: level 1 if active inputs are exactly {AR_ERG}; level 1 if active inputs are exactly {ERG}; level 1 if active inputs are exactly {ERG, AR_ERG}; level 1 if active inputs are exactly {beta_catenin}; level 1 if active inputs are exactly {beta_catenin, AR_ERG}; level 1 if active inputs are exactly {beta_catenin, ERG}; level 1 if active inputs are exactly {beta_catenin, ERG, AR_ERG}; otherwise 0
   inputs: beta_catenin (activates), ERG (activates), TAK1 (inhibits), AR_ERG (activates)
- TERT: level 1 if active inputs are exactly {NF_kB}; level 1 if active inputs are exactly {NF1}; level 1 if active inputs are exactly {NF1, NF_kB}; level 1 if active inputs are exactly {MYC_MAX}; level 1 if active inputs are exactly {MYC_MAX, NF_kB}; level 1 if active inputs are exactly {MYC_MAX, NF1}; level 1 if active inputs are exactly {MYC_MAX, NF1, NF_kB}; level 1 if active inputs are exactly {HIF1}; level 1 if active inputs are exactly {HIF1, NF_kB}; level 1 if active inputs are exactly {HIF1, NF1}; level 1 if active inputs are exactly {HIF1, NF1, NF_kB}; level 1 if active inputs are exactly {HIF1, MYC_MAX}; level 1 if active inputs are exactly {HIF1, MYC_MAX, NF_kB}; level 1 if active inputs are exactly {HIF1, MYC_MAX, NF1}; level 1 if active inputs are exactly {HIF1, MYC_MAX, NF1, NF_kB}; level 1 if active inputs are exactly {GLI}; level 1 if active inputs are exactly {GLI, NF_kB}; level 1 if active inputs are exactly {GLI, NF1}; level 1 if active inputs are exactly {GLI, NF1, NF_kB}; level 1 if active inputs are exactly {GLI, MYC_MAX}; level 1 if active inputs are exactly {GLI, MYC_MAX, NF_kB}; level 1 if active inputs are exactly {GLI, MYC_MAX, NF1}; level 1 if active inputs are exactly {GLI, MYC_MAX, NF1, NF_kB}; level 1 if active inputs are exactly {GLI, HIF1}; level 1 if active inputs are exactly {GLI, HIF1, NF_kB}; level 1 if active inputs are exactly {GLI, HIF1, NF1}; level 1 if active inputs are exactly {GLI, HIF1, NF1, NF_kB}; level 1 if active inputs are exactly {GLI, HIF1, MYC_MAX}; level 1 if active inputs are exactly {GLI, HIF1, MYC_MAX, NF_kB}; level 1 if active inputs are exactly {GLI, HIF1, MYC_MAX, NF1}; level 1 if active inputs are exactly {GLI, HIF1, MYC_MAX, NF1, NF_kB}; level 1 if active inputs are exactly {AKT}; level 1 if active inputs are exactly {AKT, NF_kB}; level 1 if active inputs are exactly {AKT, NF1}; level 1 if active inputs are exactly {AKT, NF1, NF_kB}; level 1 if active inputs are exactly {AKT, MYC_MAX}; level 1 if active inputs are exactly {AKT, MYC_MAX, NF_kB}; level 1 if active inputs are exactly {AKT, MYC_MAX, NF1}; level 1 if active inputs are exactly {AKT, MYC_MAX, NF1, NF_kB}; level 1 if active inputs are exactly {AKT, HIF1}; level 1 if active inputs are exactly {AKT, HIF1, NF_kB}; level 1 if active inputs are exactly {AKT, HIF1, NF1}; level 1 if active inputs are exactly {AKT, HIF1, NF1, NF_kB}; level 1 if active inputs are exactly {AKT, HIF1, MYC_MAX}; level 1 if active inputs are exactly {AKT, HIF1, MYC_MAX, NF_kB}; level 1 if active inputs are exactly {AKT, HIF1, MYC_MAX, NF1}; level 1 if active inputs are exactly {AKT, HIF1, MYC_MAX, NF1, NF_kB}; level 1 if active inputs are exactly {AKT, GLI}; level 1 if active inputs are exactly {AKT, GLI, NF_kB}; level 1 if active inputs are exactly {AKT, GLI, NF1}; level 1 if active inputs are exactly {AKT, GLI, NF1, NF_kB}; level 1 if active inputs are exactly {AKT, GLI, MYC_MAX}; level 1 if active inputs are exactly {AKT, GLI, MYC_MAX, NF_kB}; level 1 if active inputs are exactly {AKT, GLI, MYC_MAX, NF1}; level 1 if active inputs are exactly {AKT, GLI, MYC_MAX, NF1, NF_kB}; level 1 if active inputs are exactly {AKT, GLI, HIF1}; level 1 if active inputs are exactly {AKT, GLI, HIF1, NF_kB}; level 1 if active inputs are exactly {AKT, GLI, HIF1, NF1}; level 1 if active inputs are exactly {AKT, GLI, HIF1, NF1, NF_kB}; level 1 if active inputs are exactly {AKT, GLI, HIF1, MYC_MAX}; level 1 if active inputs are exactly {AKT, GLI, HIF1, MYC_MAX, NF_kB}; level 1 if active inputs are exactly {AKT, GLI, HIF1, MYC_MAX, NF1}; level 1 if active inputs are exactly {AKT, GLI, HIF1, MYC_MAX, NF1, NF_kB}; otherwise 0
   inputs: AKT (activates), eEF2 (inhibits), GLI (activates), HIF1 (activates), ZBTB17 (inhibits), MYC_MAX (activates), NF1 (activates), NF_kB (activates), p53 (inhibits), SMAD (inhibits)
- TGFb: level 1 if active inputs are exactly {TGFb}; otherwise 0
   inputs: TGFb (activates)
- TGFBR: level 1 if active inputs are exactly {TGFb}; otherwise 0
   inputs: MED12 (inhibits), TGFb (activates)
- fused_event: level 1 if active inputs are exactly {fused_event}; otherwise 0
   inputs: fused_event (activates)
- TNFalpha: level 1 if active inputs are exactly {TNFalpha}; otherwise 0
   inputs: TNFalpha (activates)
- TSC1_2: level 1 if active inputs are exactly {}; level 1 if active inputs are exactly {p53}; level 1 if active inputs are exactly {p53, RAF}; level 1 if active inputs are exactly {p53, p90RSK}; level 1 if active inputs are exactly {HIF1}; level 1 if active inputs are exactly {HIF1, RAF}; level 1 if active inputs are exactly {HIF1, p90RSK}; level 1 if active inputs are exactly {HIF1, p53}; level 1 if active inputs are exactly {HIF1, p53, RAF}; level 1 if active inputs are exactly {HIF1, p53, p90RSK}; level 1 if active inputs are exactly {HIF1, p53, p90RSK, RAF}; level 1 if active inputs are exactly {ERK, p53}; level 1 if active inputs are exactly {ERK, HIF1}; level 1 if active inputs are exactly {ERK, HIF1, p53}; level 1 if active inputs are exactly {ERK, HIF1, p53, RAF}; level 1 if active inputs are exactly {ERK, HIF1, p53, p90RSK}; level 1 if active inputs are exactly {AMPK}; level 1 if active inputs are exactly {AMPK, RAF}; level 1 if active inputs are exactly {AMPK, p90RSK}; level 1 if active inputs are exactly {AMPK, p53}; level 1 if active inputs are exactly {AMPK, p53, RAF}; level 1 if active inputs are exactly {AMPK, p53, p90RSK}; level 1 if active inputs are exactly {AMPK, p53, p90RSK, RAF}; level 1 if active inputs are exactly {AMPK, HIF1}; level 1 if active inputs are exactly {AMPK, HIF1, RAF}; level 1 if active inputs are exactly {AMPK, HIF1, p90RSK}; level 1 if active inputs are exactly {AMPK, HIF1, p90RSK, RAF}; level 1 if active inputs are exactly {AMPK, HIF1, p53}; level 1 if active inputs are exactly {AMPK, HIF1, p53, RAF}; level 1 if active inputs are exactly {AMPK, HIF1, p53, p90RSK}; level 1 if active inputs are exactly {AMPK, HIF1, p53, p90RSK, RAF}; level 1 if active inputs are exactly {AMPK, ERK}; level 1 if active inputs are exactly {AMPK, ERK, p53}; level 1 if active inputs are exactly {AMPK, ERK, p53, RAF}; level 1 if active inputs are exactly {AMPK, ERK, p53, p90RSK}; level 1 if active inputs are exactly {AMPK, ERK, HIF1}; level 1 if active inputs are exactly {AMPK, ERK, HIF1, RAF}; level 1 if active inputs are exactly {AMPK, ERK, HIF1, p90RSK}; level 1 if active inputs are exactly {AMPK, ERK, HIF1, p53}; level 1 if active inputs are exactly {AMPK, ERK, HIF1, p53, RAF}; level 1 if active inputs are exactly {AMPK, ERK, HIF1, p53, p90RSK}; level 1 if active inputs are exactly {AMPK, ERK, HIF1, p53, p90RSK, RAF}; level 1 if active inputs are exactly {AKT, p53}; level 1 if active inputs are exactly {AKT, HIF1}; level 1 if active inputs are exactly {AKT, HIF1, p53}; level 1 if active inputs are exactly {AKT, HIF1, p53, RAF}; level 1 if active inputs are exactly {AKT, HIF1, p53, p90RSK}; level 1 if active inputs are exactly {AKT, ERK, HIF1, p53}; level 1 if active inputs are exactly {AKT, AMPK}; level 1 if active inputs are exactly {AKT, AMPK, p53}; level 1 if active inputs are exactly {AKT, AMPK, p53, RAF}; level 1 if active inputs are exactly {AKT, AMPK, p53, p90RSK}; level 1 if active inputs are exactly {AKT, AMPK, HIF1}; level 1 if active inputs are exactly {AKT, AMPK, HIF1, RAF}; level 1 if active inputs are exactly {AKT, AMPK, HIF1, p90RSK}; level 1 if active inputs are exactly {AKT, AMPK, HIF1, p53}; level 1 if active inputs are exactly {AKT, AMPK, HIF1, p53, RAF}; level 1 if active inputs are exactly {AKT, AMPK, HIF1, p53, p90RSK}; level 1 if active inputs are exactly {AKT, AMPK, HIF1, p53, p90RSK, RAF}; level 1 if active inputs are exactly {AKT, AMPK, ERK, p53}; level 1 if active inputs are exactly {AKT, AMPK, ERK, HIF1}; level 1 if active inputs are exactly {AKT, AMPK, ERK, HIF1, p53}; level 1 if active inputs are exactly {AKT, AMPK, ERK, HIF1, p53, RAF}; level 1 if active inputs are exactly {AKT, AMPK, ERK, HIF1, p53, p90RSK}; otherwise 0
   inputs: AKT (inhibits), AMPK (activates), ERK (inhibits), HIF1 (activates), p53 (activates), p90RSK (inhibits), RAF (inhibits)
- TWIST1: level 1 if active inputs are exactly {Snail}; level 1 if active inputs are exactly {beta_catenin}; level 1 if active inputs are exactly {beta_catenin, Snail}; otherwise 0
   inputs: beta_catenin (activates), Snail (activates)
- VEGF: level 1 if active inputs are exactly {HIF1, MYC_MAX}; otherwise 0
   inputs: HIF1 (activates), MYC_MAX (activates)
- VHL: level 1 if active inputs are exactly {}; otherwise 0
   inputs: Hypoxia (inhibits), ROS (inhibits)
- WNT: level 1 if active inputs are exactly {AR_ERG}; level 1 if active inputs are exactly {ERG}; level 1 if active inputs are exactly {ERG, AR_ERG}; otherwise 0
   inputs: ERG (activates), p53 (inhibits), AR_ERG (activates)
- YWHAZ: level 1 if active inputs are exactly {AR}; otherwise 0
   inputs: AR (activates)
- AR_ERG: level 1 if active inputs are exactly {AR, fused_event}; otherwise 0
   inputs: AR (activates), fused_event (activates)
- BMP2: level 1 if active inputs are exactly {GLI, TGFBR}; level 1 if active inputs are exactly {FGFR3, GLI}; level 1 if active inputs are exactly {FGFR3, GLI, TGFBR}; otherwise 0
   inputs: FGFR3 (activates), GLI (activates), TGFBR (activates)
- Caspase3: level 1 if active inputs are exactly {Caspase9}; level 1 if active inputs are exactly {Caspase8}; level 1 if active inputs are exactly {Caspase8, Caspase9}; otherwise 0
   inputs: Caspase8 (activates), Caspase9 (activates)
- NKX3_1: level 1 if active inputs are exactly {AR, PKC}; otherwise 0
   inputs: AR (activates), ERG (inhibits), PKC (activates), AR_ERG (inhibits)
- mTORC1: level 1 if active inputs are exactly {AKT}; otherwise 0
   inputs: AKT (activates), AMPK (inhibits), TSC1_2 (inhibits)

This is defaultID (GINsim logical model, repository sybila/biodivine-boolean-models). (part 16 of 16)